Pathway: pentose phosphate pathway
Organism: Pseudomonas putida (strain ATCC 47054 / DSM 6125 / CFBP 8728 / NCIMB 11950 / KT2440)

Class: Carbohydrate degradation

Sub-pathway: D-ribose 5-phosphate from D-ribulose 5-phosphate (non-oxidative stage)
Step 1 of 1: Ribose-5-phosphate isomerase A, gene rpiA (PP_5150), UniProt Q88CN0, EC 5.3.1.6
  aldehydo-D-ribose 5-phosphate = D-ribulose 5-phosphate [RHEA:14657]
  Evidence for the pathway: by sequence model

Sub-pathway: D-glyceraldehyde 3-phosphate and beta-D-fructose 6-phosphate from D-ribose 5-phosphate and D-xylulose 5-phosphate (non-oxidative stage)
Step 2 of 3: Transaldolase, gene tal (PP_2168), UniProt Q88KX1, EC 2.2.1.2
  D-sedoheptulose 7-phosphate + D-glyceraldehyde 3-phosphate = D-erythrose 4-phosphate + beta-D-fructose 6-phosphate [RHEA:17053]
  Location: Cytoplasm
  Evidence for the pathway: by sequence model
